Di[3-deoxy-D-manno-octulosonyl]-lipid IV(A) + CMP-3-deoxy-D-manno-octulosonate <=> alpha-Kdo-(2->8)-alpha-Kdo-(2->4)-alpha-Kdo-(2->6)-lipid IVA + CMP
KEGG reaction R09764

Equation
Di[3-deoxy-D-manno-octulosonyl]-lipid IV(A) + CMP-3-deoxy-D-manno-octulosonate <=> alpha-Kdo-(2->8)-alpha-Kdo-(2->4)-alpha-Kdo-(2->6)-lipid IVA + CMP

Compounds
  CMP (C00055, C9H14N3O8P)
  CMP-3-deoxy-D-manno-octulosonate (C04121, C17H26N3O15P)

Enzymes
  (Kdo)2-lipid IVA (2-8) 3-deoxy-D-manno-octulosonic acid transferase (EC 2.4.99.14)

Orthologs
  3-deoxy-D-manno-octulosonic-acid transferase (kdtA, waaA, K02527): Arabidopsis KDTA; E. coli waaA

Comment
  Same as: R09763

Cross-references
  RHEA: 28157
